MetaCyc pathway: 4-amino-3-hydroxybenzoate degradation

12 reactions in ModelSEED biochemistry, ordered through shared intermediates.

1. rxn18926 | 4-oxalocrotonate carboxy-lyase | H+ + (2Z)-5-oxohex-2-enedioate => CO2 + 2-keto-4-pentenoate | EC 4.1.1.77
2. rxn23408 | 4-amino-3-hydroxybenzoate 2,3-dioxygenase | O2 + 4-amino-3-hydroxybenzoate => 2-amino-5-carboxymuconate-6-semialdehyde | EC 1.13.11.-
3. rxn23409 | 2-amino-5-carboxymuconate 6-semialdehyde deaminase | H2O + 2-amino-5-carboxymuconate-6-semialdehyde => NH3 + 2-hydroxy-5-carboxymuconate-6-semialdehyde | EC 3.5.99.-; dG'0 -2.7 +/- 0.6 kcal/mol (eQuilibrator)
4. rxn21190 | 5-carboxy-2-hydroxymuconate-6-semialdehyde decarboxylase | H+ + 2-hydroxy-5-carboxymuconate-6-semialdehyde => CO2 + 2-Hydroxymuconic semialdehyde
5. rxn01993 | 2-Hydroxymuconate semialdehyde:NAD+ 6-oxidoreductase | H2O + NAD + 2-Hydroxymuconic semialdehyde => NADH + 2 H+ + 2-Hydroxymuconate | EC 1.2.1.32, 1.2.1.85; dG'0 -8.9 +/- 0.4 kcal/mol (eQuilibrator)
6. rxn24985 | 4-oxalocrotonate tautomerase | (2Z)-5-oxohex-2-enedioate <=> 2-Hydroxymuconate | EC 5.3.2.-; dG'0 3.9 +/- 0.2 kcal/mol (eQuilibrator)
7. rxn48037 | unnamed reaction | O2 + 4-amino-3-hydroxybenzoate => (2Z,4Z)-2-amino-5-carboxymuconate-6-semialdehyde
8. rxn45203 | 2-amino-5-carboxymuconate 6-semialdehyde deaminase | H2O + (2Z,4Z)-2-amino-5-carboxymuconate-6-semialdehyde => NH3 + (2Z,4Z)-2-hydroxy-5-carboxymuconate-6-semialdehyde | dG'0 -2.7 +/- 0.6 kcal/mol (eQuilibrator)
9. rxn45480 | unnamed reaction | H+ + (2Z,4Z)-2-hydroxy-5-carboxymuconate-6-semialdehyde => CO2 + 2-Hydroxymuconic semialdehyde
10. rxn40789 | unnamed reaction | H2O + NAD + 2-Hydroxymuconic semialdehyde => NADH + 2 H+ + (2Z,4E)-2-hydroxyhexa-2,4-dienedioate | EC 1.2.1.85; dG'0 -8.9 +/- 0.4 kcal/mol (eQuilibrator)
11. rxn23401 | RXN-13120.c | (2Z,4E)-2-hydroxyhexa-2,4-dienedioate <=> (3E)-2-oxohex-3-enedioate | dG'0 -3.9 +/- 0.2 kcal/mol (eQuilibrator)
12. rxn48231 | unnamed reaction | H+ + (3E)-2-oxohex-3-enedioate => CO2 + (2Z)-2-hydroxypenta-2,4-dienoate

Classes: Aromatic Compound Degradation; Degradation/Utilization/Assimilation